plp1a (ZFIN:ZDB-GENE-001202-1)
GO-CAM causal activity model. Organism: Danio rerio.

Annotated activities:
- plp1a acts causally upstream of or within myelination [expression pattern: PMID 12112375]
Other statements:
- plp1a (located in membrane) [sequence similarity: PMID 12112375]